1-Methyl-3-isobutylxanthine (part 19 of 34)
Homo sapiens, Comparative Toxicogenomics Database, MeSH D015056

- [INS protein co-treated with Dexamethasone co-treated with 1-Methyl-3-isobutylxanthine co-treated with Indomethacin co-treated with bisphenol A] results in increased expression of PTCH1 mRNA (PMID 28628672)
- [INS protein co-treated with Dexamethasone co-treated with 1-Methyl-3-isobutylxanthine co-treated with Indomethacin co-treated with bisphenol A] results in increased expression of PTEN mRNA (PMID 28628672)
- [INS protein co-treated with Dexamethasone co-treated with 1-Methyl-3-isobutylxanthine co-treated with Indomethacin co-treated with bisphenol A] results in increased expression of PTH1R mRNA (PMID 28628672)
- [INS protein co-treated with Dexamethasone co-treated with 1-Methyl-3-isobutylxanthine co-treated with Indomethacin co-treated with bisphenol A] results in increased expression of PTMA mRNA (PMID 28628672)
- [INS protein co-treated with Dexamethasone co-treated with 1-Methyl-3-isobutylxanthine co-treated with Indomethacin co-treated with bisphenol A] results in increased expression of PXMP4 mRNA (PMID 28628672)
- [INS protein co-treated with Dexamethasone co-treated with 1-Methyl-3-isobutylxanthine co-treated with Indomethacin co-treated with bisphenol A] results in increased expression of PXYLP1 mRNA (PMID 28628672)
- [INS protein co-treated with Dexamethasone co-treated with 1-Methyl-3-isobutylxanthine co-treated with Indomethacin co-treated with bisphenol A] results in increased expression of PYGO2 mRNA (PMID 28628672)
- [INS protein co-treated with Dexamethasone co-treated with 1-Methyl-3-isobutylxanthine co-treated with Indomethacin co-treated with bisphenol A] results in increased expression of RAB18 mRNA (PMID 28628672)
- [INS protein co-treated with Dexamethasone co-treated with 1-Methyl-3-isobutylxanthine co-treated with Indomethacin co-treated with bisphenol A] results in increased expression of RAB40B mRNA (PMID 28628672)
- [INS protein co-treated with Dexamethasone co-treated with 1-Methyl-3-isobutylxanthine co-treated with Indomethacin co-treated with bisphenol A] results in increased expression of RAB7B mRNA (PMID 28628672)
- [INS protein co-treated with Dexamethasone co-treated with 1-Methyl-3-isobutylxanthine co-treated with Indomethacin co-treated with bisphenol A] results in increased expression of RABL2A mRNA (PMID 28628672)
- [INS protein co-treated with Dexamethasone co-treated with 1-Methyl-3-isobutylxanthine co-treated with Indomethacin co-treated with bisphenol A] results in increased expression of RAD21 mRNA (PMID 28628672)
- [INS protein co-treated with Dexamethasone co-treated with 1-Methyl-3-isobutylxanthine co-treated with Indomethacin co-treated with bisphenol A] results in increased expression of RAI2 mRNA (PMID 28628672)
- [INS protein co-treated with Dexamethasone co-treated with 1-Methyl-3-isobutylxanthine co-treated with Indomethacin co-treated with bisphenol A] results in increased expression of RALBP1 mRNA (PMID 28628672)
- [INS protein co-treated with Dexamethasone co-treated with 1-Methyl-3-isobutylxanthine co-treated with Indomethacin co-treated with bisphenol A] results in increased expression of RARA mRNA (PMID 28628672)
- [INS protein co-treated with Dexamethasone co-treated with 1-Methyl-3-isobutylxanthine co-treated with Indomethacin co-treated with bisphenol A] results in increased expression of RARRES1 mRNA (PMID 28628672)
- [INS protein co-treated with Dexamethasone co-treated with 1-Methyl-3-isobutylxanthine co-treated with Indomethacin co-treated with bisphenol A] results in increased expression of RASD1 mRNA (PMID 28628672)
- [INS protein co-treated with Dexamethasone co-treated with 1-Methyl-3-isobutylxanthine co-treated with Indomethacin co-treated with bisphenol A] results in increased expression of RASL10B mRNA (PMID 28628672)
- [INS protein co-treated with Dexamethasone co-treated with 1-Methyl-3-isobutylxanthine co-treated with Indomethacin co-treated with bisphenol A] results in increased expression of RASL11A mRNA (PMID 28628672)
- [INS protein co-treated with Dexamethasone co-treated with 1-Methyl-3-isobutylxanthine co-treated with Indomethacin co-treated with bisphenol A] results in increased expression of RASSF1 mRNA (PMID 28628672)
- [INS protein co-treated with Dexamethasone co-treated with 1-Methyl-3-isobutylxanthine co-treated with Indomethacin co-treated with bisphenol A] results in increased expression of RASSF4 mRNA (PMID 28628672)
- [INS protein co-treated with Dexamethasone co-treated with 1-Methyl-3-isobutylxanthine co-treated with Indomethacin co-treated with bisphenol A] results in increased expression of RBM17 mRNA (PMID 28628672)
- [INS protein co-treated with Dexamethasone co-treated with 1-Methyl-3-isobutylxanthine co-treated with Indomethacin co-treated with bisphenol A] results in increased expression of RCBTB2 mRNA (PMID 28628672)
- [INS protein co-treated with Dexamethasone co-treated with 1-Methyl-3-isobutylxanthine co-treated with Indomethacin co-treated with bisphenol A] results in increased expression of RCOR3 mRNA (PMID 28628672)
- [INS protein co-treated with Dexamethasone co-treated with 1-Methyl-3-isobutylxanthine co-treated with Indomethacin co-treated with bisphenol A] results in increased expression of RDH14 mRNA (PMID 28628672)
- [INS protein co-treated with Dexamethasone co-treated with 1-Methyl-3-isobutylxanthine co-treated with Indomethacin co-treated with bisphenol A] results in increased expression of RECK mRNA (PMID 28628672)
- [INS protein co-treated with Dexamethasone co-treated with 1-Methyl-3-isobutylxanthine co-treated with Indomethacin co-treated with bisphenol A] results in increased expression of REEP5 mRNA (PMID 28628672)
- [INS protein co-treated with Dexamethasone co-treated with 1-Methyl-3-isobutylxanthine co-treated with Indomethacin co-treated with bisphenol A] results in increased expression of RELL1 mRNA (PMID 28628672)
- [INS protein co-treated with Dexamethasone co-treated with 1-Methyl-3-isobutylxanthine co-treated with Indomethacin co-treated with bisphenol A] results in increased expression of REV3L mRNA (PMID 28628672)
- [INS protein co-treated with Dexamethasone co-treated with 1-Methyl-3-isobutylxanthine co-treated with Indomethacin co-treated with bisphenol A] results in increased expression of RFK mRNA (PMID 28628672)
- [INS protein co-treated with Dexamethasone co-treated with 1-Methyl-3-isobutylxanthine co-treated with Indomethacin co-treated with bisphenol A] results in increased expression of RFX5 mRNA (PMID 28628672)
- [INS protein co-treated with Dexamethasone co-treated with 1-Methyl-3-isobutylxanthine co-treated with Indomethacin co-treated with bisphenol A] results in increased expression of RGMA mRNA (PMID 28628672)
- [INS protein co-treated with Dexamethasone co-treated with 1-Methyl-3-isobutylxanthine co-treated with Indomethacin co-treated with bisphenol A] results in increased expression of RIMBP3 mRNA (PMID 28628672)
- [INS protein co-treated with Dexamethasone co-treated with 1-Methyl-3-isobutylxanthine co-treated with Indomethacin co-treated with bisphenol A] results in increased expression of RMDN1 mRNA (PMID 28628672)
- [INS protein co-treated with Dexamethasone co-treated with 1-Methyl-3-isobutylxanthine co-treated with Indomethacin co-treated with bisphenol A] results in increased expression of RMDN2 mRNA (PMID 28628672)
- [INS protein co-treated with Dexamethasone co-treated with 1-Methyl-3-isobutylxanthine co-treated with Indomethacin co-treated with bisphenol A] results in increased expression of RNF13 mRNA (PMID 28628672)
- [INS protein co-treated with Dexamethasone co-treated with 1-Methyl-3-isobutylxanthine co-treated with Indomethacin co-treated with bisphenol A] results in increased expression of RNF170 mRNA (PMID 28628672)
- [INS protein co-treated with Dexamethasone co-treated with 1-Methyl-3-isobutylxanthine co-treated with Indomethacin co-treated with bisphenol A] results in increased expression of RNF185 mRNA (PMID 28628672)
- [INS protein co-treated with Dexamethasone co-treated with 1-Methyl-3-isobutylxanthine co-treated with Indomethacin co-treated with bisphenol A] results in increased expression of RNF220 mRNA (PMID 28628672)
- [INS protein co-treated with Dexamethasone co-treated with 1-Methyl-3-isobutylxanthine co-treated with Indomethacin co-treated with bisphenol A] results in increased expression of RNF26 mRNA (PMID 28628672)
- [INS protein co-treated with Dexamethasone co-treated with 1-Methyl-3-isobutylxanthine co-treated with Indomethacin co-treated with bisphenol A] results in increased expression of ROCK2 mRNA (PMID 28628672)
- [INS protein co-treated with Dexamethasone co-treated with 1-Methyl-3-isobutylxanthine co-treated with Indomethacin co-treated with bisphenol A] results in increased expression of ROGDI mRNA (PMID 28628672)
- [INS protein co-treated with Dexamethasone co-treated with 1-Methyl-3-isobutylxanthine co-treated with Indomethacin co-treated with bisphenol A] results in increased expression of ROR1 mRNA (PMID 28628672)
- [INS protein co-treated with Dexamethasone co-treated with 1-Methyl-3-isobutylxanthine co-treated with Indomethacin co-treated with bisphenol A] results in increased expression of RRAS mRNA (PMID 28628672)
- [INS protein co-treated with Dexamethasone co-treated with 1-Methyl-3-isobutylxanthine co-treated with Indomethacin co-treated with bisphenol A] results in increased expression of RSU1 mRNA (PMID 28628672)
- [INS protein co-treated with Dexamethasone co-treated with 1-Methyl-3-isobutylxanthine co-treated with Indomethacin co-treated with bisphenol A] results in increased expression of SALL2 mRNA (PMID 28628672)
- [INS protein co-treated with Dexamethasone co-treated with 1-Methyl-3-isobutylxanthine co-treated with Indomethacin co-treated with bisphenol A] results in increased expression of SAMD14 mRNA (PMID 28628672)
- [INS protein co-treated with Dexamethasone co-treated with 1-Methyl-3-isobutylxanthine co-treated with Indomethacin co-treated with bisphenol A] results in increased expression of SAP18 mRNA (PMID 28628672)
- [INS protein co-treated with Dexamethasone co-treated with 1-Methyl-3-isobutylxanthine co-treated with Indomethacin co-treated with bisphenol A] results in increased expression of SAP30L mRNA (PMID 28628672)
- [INS protein co-treated with Dexamethasone co-treated with 1-Methyl-3-isobutylxanthine co-treated with Indomethacin co-treated with bisphenol A] results in increased expression of SAP30 mRNA (PMID 28628672)
- [INS protein co-treated with Dexamethasone co-treated with 1-Methyl-3-isobutylxanthine co-treated with Indomethacin co-treated with bisphenol A] results in increased expression of SAR1A mRNA (PMID 28628672)
- [INS protein co-treated with Dexamethasone co-treated with 1-Methyl-3-isobutylxanthine co-treated with Indomethacin co-treated with bisphenol A] results in increased expression of SBSPON mRNA (PMID 28628672)
- [INS protein co-treated with Dexamethasone co-treated with 1-Methyl-3-isobutylxanthine co-treated with Indomethacin co-treated with bisphenol A] results in increased expression of SCAND2P mRNA (PMID 28628672)
- [INS protein co-treated with Dexamethasone co-treated with 1-Methyl-3-isobutylxanthine co-treated with Indomethacin co-treated with bisphenol A] results in increased expression of SDF2 mRNA (PMID 28628672)
- [INS protein co-treated with Dexamethasone co-treated with 1-Methyl-3-isobutylxanthine co-treated with Indomethacin co-treated with bisphenol A] results in increased expression of SDHAF3 mRNA (PMID 28628672)
- [INS protein co-treated with Dexamethasone co-treated with 1-Methyl-3-isobutylxanthine co-treated with Indomethacin co-treated with bisphenol A] results in increased expression of SEC11B mRNA (PMID 28628672)
- [INS protein co-treated with Dexamethasone co-treated with 1-Methyl-3-isobutylxanthine co-treated with Indomethacin co-treated with bisphenol A] results in increased expression of SEC63 mRNA (PMID 28628672)
- [INS protein co-treated with Dexamethasone co-treated with 1-Methyl-3-isobutylxanthine co-treated with Indomethacin co-treated with bisphenol A] results in increased expression of SECISBP2L mRNA (PMID 28628672)
- [INS protein co-treated with Dexamethasone co-treated with 1-Methyl-3-isobutylxanthine co-treated with Indomethacin co-treated with bisphenol A] results in increased expression of SEPSECS mRNA (PMID 28628672)
- [INS protein co-treated with Dexamethasone co-treated with 1-Methyl-3-isobutylxanthine co-treated with Indomethacin co-treated with bisphenol A] results in increased expression of SERINC1 mRNA (PMID 28628672)
- [INS protein co-treated with Dexamethasone co-treated with 1-Methyl-3-isobutylxanthine co-treated with Indomethacin co-treated with bisphenol A] results in increased expression of SERPINA3 mRNA (PMID 28628672)
- [INS protein co-treated with Dexamethasone co-treated with 1-Methyl-3-isobutylxanthine co-treated with Indomethacin co-treated with bisphenol A] results in increased expression of SERPINF1 mRNA (PMID 28628672)
- [INS protein co-treated with Dexamethasone co-treated with 1-Methyl-3-isobutylxanthine co-treated with Indomethacin co-treated with bisphenol A] results in increased expression of SERPING1 mRNA (PMID 28628672)
- [INS protein co-treated with Dexamethasone co-treated with 1-Methyl-3-isobutylxanthine co-treated with Indomethacin co-treated with bisphenol A] results in increased expression of SERTAD1 mRNA (PMID 28628672)
- [INS protein co-treated with Dexamethasone co-treated with 1-Methyl-3-isobutylxanthine co-treated with Indomethacin co-treated with bisphenol A] results in increased expression of SFRP2 mRNA (PMID 28628672)
- [INS protein co-treated with Dexamethasone co-treated with 1-Methyl-3-isobutylxanthine co-treated with Indomethacin co-treated with bisphenol A] results in increased expression of SFT2D2 mRNA (PMID 28628672)
- [INS protein co-treated with Dexamethasone co-treated with 1-Methyl-3-isobutylxanthine co-treated with Indomethacin co-treated with bisphenol A] results in increased expression of SGMS1 mRNA (PMID 28628672)
- [INS protein co-treated with Dexamethasone co-treated with 1-Methyl-3-isobutylxanthine co-treated with Indomethacin co-treated with bisphenol A] results in increased expression of SGMS2 mRNA (PMID 28628672)
- [INS protein co-treated with Dexamethasone co-treated with 1-Methyl-3-isobutylxanthine co-treated with Indomethacin co-treated with bisphenol A] results in increased expression of SH3BGRL mRNA (PMID 28628672)
- [INS protein co-treated with Dexamethasone co-treated with 1-Methyl-3-isobutylxanthine co-treated with Indomethacin co-treated with bisphenol A] results in increased expression of SH3D19 mRNA (PMID 28628672)
- [INS protein co-treated with Dexamethasone co-treated with 1-Methyl-3-isobutylxanthine co-treated with Indomethacin co-treated with bisphenol A] results in increased expression of SHC3 mRNA (PMID 28628672)
- [INS protein co-treated with Dexamethasone co-treated with 1-Methyl-3-isobutylxanthine co-treated with Indomethacin co-treated with bisphenol A] results in increased expression of SIDT2 mRNA (PMID 28628672)
- [INS protein co-treated with Dexamethasone co-treated with 1-Methyl-3-isobutylxanthine co-treated with Indomethacin co-treated with bisphenol A] results in increased expression of SIRT4 mRNA (PMID 28628672)
- [INS protein co-treated with Dexamethasone co-treated with 1-Methyl-3-isobutylxanthine co-treated with Indomethacin co-treated with bisphenol A] results in increased expression of SKIC8 mRNA (PMID 28628672)
- [INS protein co-treated with Dexamethasone co-treated with 1-Methyl-3-isobutylxanthine co-treated with Indomethacin co-treated with bisphenol A] results in increased expression of SLC25A18 mRNA (PMID 28628672)
- [INS protein co-treated with Dexamethasone co-treated with 1-Methyl-3-isobutylxanthine co-treated with Indomethacin co-treated with bisphenol A] results in increased expression of SLC27A3 mRNA (PMID 28628672)
- [INS protein co-treated with Dexamethasone co-treated with 1-Methyl-3-isobutylxanthine co-treated with Indomethacin co-treated with bisphenol A] results in increased expression of SLC29A3 mRNA (PMID 28628672)
- [INS protein co-treated with Dexamethasone co-treated with 1-Methyl-3-isobutylxanthine co-treated with Indomethacin co-treated with bisphenol A] results in increased expression of SLC2A5 mRNA (PMID 28628672)
- [INS protein co-treated with Dexamethasone co-treated with 1-Methyl-3-isobutylxanthine co-treated with Indomethacin co-treated with bisphenol A] results in increased expression of SLC35C1 mRNA (PMID 28628672)
- [INS protein co-treated with Dexamethasone co-treated with 1-Methyl-3-isobutylxanthine co-treated with Indomethacin co-treated with bisphenol A] results in increased expression of SLC39A11 mRNA (PMID 28628672)
- [INS protein co-treated with Dexamethasone co-treated with 1-Methyl-3-isobutylxanthine co-treated with Indomethacin co-treated with bisphenol A] results in increased expression of SLC43A2 mRNA (PMID 28628672)
- [INS protein co-treated with Dexamethasone co-treated with 1-Methyl-3-isobutylxanthine co-treated with Indomethacin co-treated with bisphenol A] results in increased expression of SLC48A1 mRNA (PMID 28628672)
- [INS protein co-treated with Dexamethasone co-treated with 1-Methyl-3-isobutylxanthine co-treated with Indomethacin co-treated with bisphenol A] results in increased expression of SLIT3 mRNA (PMID 28628672)
- [INS protein co-treated with Dexamethasone co-treated with 1-Methyl-3-isobutylxanthine co-treated with Indomethacin co-treated with bisphenol A] results in increased expression of SMARCA1 mRNA (PMID 28628672)
- [INS protein co-treated with Dexamethasone co-treated with 1-Methyl-3-isobutylxanthine co-treated with Indomethacin co-treated with bisphenol A] results in increased expression of SMARCA2 mRNA (PMID 28628672)
- [INS protein co-treated with Dexamethasone co-treated with 1-Methyl-3-isobutylxanthine co-treated with Indomethacin co-treated with bisphenol A] results in increased expression of SMIM11 mRNA (PMID 28628672)
- [INS protein co-treated with Dexamethasone co-treated with 1-Methyl-3-isobutylxanthine co-treated with Indomethacin co-treated with bisphenol A] results in increased expression of SMIM14 mRNA (PMID 28628672)
- [INS protein co-treated with Dexamethasone co-treated with 1-Methyl-3-isobutylxanthine co-treated with Indomethacin co-treated with bisphenol A] results in increased expression of SMIM7 mRNA (PMID 28628672)
- [INS protein co-treated with Dexamethasone co-treated with 1-Methyl-3-isobutylxanthine co-treated with Indomethacin co-treated with bisphenol A] results in increased expression of SMOC1 mRNA (PMID 28628672)
- [INS protein co-treated with Dexamethasone co-treated with 1-Methyl-3-isobutylxanthine co-treated with Indomethacin co-treated with bisphenol A] results in increased expression of SMOC2 mRNA (PMID 28628672)
- [INS protein co-treated with Dexamethasone co-treated with 1-Methyl-3-isobutylxanthine co-treated with Indomethacin co-treated with bisphenol A] results in increased expression of SMYD4 mRNA (PMID 28628672)
- [INS protein co-treated with Dexamethasone co-treated with 1-Methyl-3-isobutylxanthine co-treated with Indomethacin co-treated with bisphenol A] results in increased expression of SNIP1 mRNA (PMID 28628672)
- [INS protein co-treated with Dexamethasone co-treated with 1-Methyl-3-isobutylxanthine co-treated with Indomethacin co-treated with bisphenol A] results in increased expression of SNRPN mRNA (PMID 28628672)
- [INS protein co-treated with Dexamethasone co-treated with 1-Methyl-3-isobutylxanthine co-treated with Indomethacin co-treated with bisphenol A] results in increased expression of SNURF mRNA (PMID 28628672)
- [INS protein co-treated with Dexamethasone co-treated with 1-Methyl-3-isobutylxanthine co-treated with Indomethacin co-treated with bisphenol A] results in increased expression of SOX13 mRNA (PMID 28628672)
- [INS protein co-treated with Dexamethasone co-treated with 1-Methyl-3-isobutylxanthine co-treated with Indomethacin co-treated with bisphenol A] results in increased expression of SPARCL1 mRNA (PMID 28628672)
- [INS protein co-treated with Dexamethasone co-treated with 1-Methyl-3-isobutylxanthine co-treated with Indomethacin co-treated with bisphenol A] results in increased expression of SPCS1 mRNA (PMID 28628672)
- [INS protein co-treated with Dexamethasone co-treated with 1-Methyl-3-isobutylxanthine co-treated with Indomethacin co-treated with bisphenol A] results in increased expression of SPMIP6 mRNA (PMID 28628672)
- [INS protein co-treated with Dexamethasone co-treated with 1-Methyl-3-isobutylxanthine co-treated with Indomethacin co-treated with bisphenol A] results in increased expression of SPOCK1 mRNA (PMID 28628672)
- [INS protein co-treated with Dexamethasone co-treated with 1-Methyl-3-isobutylxanthine co-treated with Indomethacin co-treated with bisphenol A] results in increased expression of SRPX2 mRNA (PMID 28628672)
- [INS protein co-treated with Dexamethasone co-treated with 1-Methyl-3-isobutylxanthine co-treated with Indomethacin co-treated with bisphenol A] results in increased expression of SRPX mRNA (PMID 28628672)
- [INS protein co-treated with Dexamethasone co-treated with 1-Methyl-3-isobutylxanthine co-treated with Indomethacin co-treated with bisphenol A] results in increased expression of SRRM3 mRNA (PMID 28628672)
- [INS protein co-treated with Dexamethasone co-treated with 1-Methyl-3-isobutylxanthine co-treated with Indomethacin co-treated with bisphenol A] results in increased expression of SSBP2 mRNA (PMID 28628672)
- [INS protein co-treated with Dexamethasone co-treated with 1-Methyl-3-isobutylxanthine co-treated with Indomethacin co-treated with bisphenol A] results in increased expression of SSPN mRNA (PMID 28628672)
- [INS protein co-treated with Dexamethasone co-treated with 1-Methyl-3-isobutylxanthine co-treated with Indomethacin co-treated with bisphenol A] results in increased expression of SSU72 mRNA (PMID 28628672)
- [INS protein co-treated with Dexamethasone co-treated with 1-Methyl-3-isobutylxanthine co-treated with Indomethacin co-treated with bisphenol A] results in increased expression of ST3GAL4 mRNA (PMID 28628672)
- [INS protein co-treated with Dexamethasone co-treated with 1-Methyl-3-isobutylxanthine co-treated with Indomethacin co-treated with bisphenol A] results in increased expression of ST6GALNAC6 mRNA (PMID 28628672)
- [INS protein co-treated with Dexamethasone co-treated with 1-Methyl-3-isobutylxanthine co-treated with Indomethacin co-treated with bisphenol A] results in increased expression of STARD5 mRNA (PMID 28628672)
- [INS protein co-treated with Dexamethasone co-treated with 1-Methyl-3-isobutylxanthine co-treated with Indomethacin co-treated with bisphenol A] results in increased expression of STAU1 mRNA (PMID 28628672)
- [INS protein co-treated with Dexamethasone co-treated with 1-Methyl-3-isobutylxanthine co-treated with Indomethacin co-treated with bisphenol A] results in increased expression of STEEP1 mRNA (PMID 28628672)
- [INS protein co-treated with Dexamethasone co-treated with 1-Methyl-3-isobutylxanthine co-treated with Indomethacin co-treated with bisphenol A] results in increased expression of STIM1 mRNA (PMID 28628672)
- [INS protein co-treated with Dexamethasone co-treated with 1-Methyl-3-isobutylxanthine co-treated with Indomethacin co-treated with bisphenol A] results in increased expression of STIM2 mRNA (PMID 28628672)
- [INS protein co-treated with Dexamethasone co-treated with 1-Methyl-3-isobutylxanthine co-treated with Indomethacin co-treated with bisphenol A] results in increased expression of STOML1 mRNA (PMID 28628672)
- [INS protein co-treated with Dexamethasone co-treated with 1-Methyl-3-isobutylxanthine co-treated with Indomethacin co-treated with bisphenol A] results in increased expression of STX12 mRNA (PMID 28628672)
- [INS protein co-treated with Dexamethasone co-treated with 1-Methyl-3-isobutylxanthine co-treated with Indomethacin co-treated with bisphenol A] results in increased expression of STX6 mRNA (PMID 28628672)
- [INS protein co-treated with Dexamethasone co-treated with 1-Methyl-3-isobutylxanthine co-treated with Indomethacin co-treated with bisphenol A] results in increased expression of SULF2 mRNA (PMID 28628672)
- [INS protein co-treated with Dexamethasone co-treated with 1-Methyl-3-isobutylxanthine co-treated with Indomethacin co-treated with bisphenol A] results in increased expression of SUMF1 mRNA (PMID 28628672)
- [INS protein co-treated with Dexamethasone co-treated with 1-Methyl-3-isobutylxanthine co-treated with Indomethacin co-treated with bisphenol A] results in increased expression of SUMO1P3 mRNA (PMID 28628672)
- [INS protein co-treated with Dexamethasone co-treated with 1-Methyl-3-isobutylxanthine co-treated with Indomethacin co-treated with bisphenol A] results in increased expression of SUN2 mRNA (PMID 28628672)
- [INS protein co-treated with Dexamethasone co-treated with 1-Methyl-3-isobutylxanthine co-treated with Indomethacin co-treated with bisphenol A] results in increased expression of SYNPO mRNA (PMID 28628672)
- [INS protein co-treated with Dexamethasone co-treated with 1-Methyl-3-isobutylxanthine co-treated with Indomethacin co-treated with bisphenol A] results in increased expression of SZRD1 mRNA (PMID 28628672)
- [INS protein co-treated with Dexamethasone co-treated with 1-Methyl-3-isobutylxanthine co-treated with Indomethacin co-treated with bisphenol A] results in increased expression of TACC1 mRNA (PMID 28628672)
- [INS protein co-treated with Dexamethasone co-treated with 1-Methyl-3-isobutylxanthine co-treated with Indomethacin co-treated with bisphenol A] results in increased expression of TAF13 mRNA (PMID 28628672)
- [INS protein co-treated with Dexamethasone co-treated with 1-Methyl-3-isobutylxanthine co-treated with Indomethacin co-treated with bisphenol A] results in increased expression of TAFA2 mRNA (PMID 28628672)
- [INS protein co-treated with Dexamethasone co-treated with 1-Methyl-3-isobutylxanthine co-treated with Indomethacin co-treated with bisphenol A] results in increased expression of TAPBPL mRNA (PMID 28628672)
- [INS protein co-treated with Dexamethasone co-treated with 1-Methyl-3-isobutylxanthine co-treated with Indomethacin co-treated with bisphenol A] results in increased expression of TAX1BP3 mRNA (PMID 28628672)
- [INS protein co-treated with Dexamethasone co-treated with 1-Methyl-3-isobutylxanthine co-treated with Indomethacin co-treated with bisphenol A] results in increased expression of TBC1D22B mRNA (PMID 28628672)
- [INS protein co-treated with Dexamethasone co-treated with 1-Methyl-3-isobutylxanthine co-treated with Indomethacin co-treated with bisphenol A] results in increased expression of TBC1D2B mRNA (PMID 28628672)
- [INS protein co-treated with Dexamethasone co-treated with 1-Methyl-3-isobutylxanthine co-treated with Indomethacin co-treated with bisphenol A] results in increased expression of TBC1D5 mRNA (PMID 28628672)
- [INS protein co-treated with Dexamethasone co-treated with 1-Methyl-3-isobutylxanthine co-treated with Indomethacin co-treated with bisphenol A] results in increased expression of TBCC mRNA (PMID 28628672)
- [INS protein co-treated with Dexamethasone co-treated with 1-Methyl-3-isobutylxanthine co-treated with Indomethacin co-treated with bisphenol A] results in increased expression of TBX18 mRNA (PMID 28628672)
- [INS protein co-treated with Dexamethasone co-treated with 1-Methyl-3-isobutylxanthine co-treated with Indomethacin co-treated with bisphenol A] results in increased expression of TCEA2 mRNA (PMID 28628672)
- [INS protein co-treated with Dexamethasone co-treated with 1-Methyl-3-isobutylxanthine co-treated with Indomethacin co-treated with bisphenol A] results in increased expression of TCP11L2 mRNA (PMID 28628672)
- [INS protein co-treated with Dexamethasone co-treated with 1-Methyl-3-isobutylxanthine co-treated with Indomethacin co-treated with bisphenol A] results in increased expression of TENT5B mRNA (PMID 28628672)
- [INS protein co-treated with Dexamethasone co-treated with 1-Methyl-3-isobutylxanthine co-treated with Indomethacin co-treated with bisphenol A] results in increased expression of TERF1 mRNA (PMID 28628672)
- [INS protein co-treated with Dexamethasone co-treated with 1-Methyl-3-isobutylxanthine co-treated with Indomethacin co-treated with bisphenol A] results in increased expression of TFE3 mRNA (PMID 28628672)
- [INS protein co-treated with Dexamethasone co-treated with 1-Methyl-3-isobutylxanthine co-treated with Indomethacin co-treated with bisphenol A] results in increased expression of TGFBR2 mRNA (PMID 28628672)
- [INS protein co-treated with Dexamethasone co-treated with 1-Methyl-3-isobutylxanthine co-treated with Indomethacin co-treated with bisphenol A] results in increased expression of THAP1 mRNA (PMID 28628672)
- [INS protein co-treated with Dexamethasone co-treated with 1-Methyl-3-isobutylxanthine co-treated with Indomethacin co-treated with bisphenol A] results in increased expression of THAP3 mRNA (PMID 28628672)
- [INS protein co-treated with Dexamethasone co-treated with 1-Methyl-3-isobutylxanthine co-treated with Indomethacin co-treated with bisphenol A] results in increased expression of THAP7-AS1 mRNA (PMID 28628672)
- [INS protein co-treated with Dexamethasone co-treated with 1-Methyl-3-isobutylxanthine co-treated with Indomethacin co-treated with bisphenol A] results in increased expression of THRA mRNA (PMID 28628672)
- [INS protein co-treated with Dexamethasone co-treated with 1-Methyl-3-isobutylxanthine co-treated with Indomethacin co-treated with bisphenol A] results in increased expression of THYN1 mRNA (PMID 28628672)
- [INS protein co-treated with Dexamethasone co-treated with 1-Methyl-3-isobutylxanthine co-treated with Indomethacin co-treated with bisphenol A] results in increased expression of TICAM1 mRNA (PMID 28628672)
